# MICAL1
Type: protein
Organism: Homo sapiens
Identifier: Q8TDZ2
Protein name: [F-actin]-monooxygenase MICAL1

Curated causal relations that act on it:
- ABL1 (Tyrosine-protein kinase ABL1) up-regulates the activity of MICAL1 by phosphorylation.
  Evidence (PMID 28689759; Homo sapiens): Biochemical assays revealed Abl phosphorylates Mical to directly amplify Mical Redox-mediated F-actin disassembly. We now find that the Abl non receptor protein tyrosine kinase and oncoprotein signaling pathway activates Mical to direct multiple cellular effects - including extending and shaping cellular processes, guiding axons, and orchestrating cancer cell invasion, colony formation, and survival.